SBML model, repository NIB-SI/skm-pss-adapters: output-no-genes (part 1 of 8)

Compartments: cytoplasm (size 1); nucleus (size 1); peroxisome (size 1); chloroplast (size 1); apoplast (size 1); endoplasmic reticulum (size 1); golgi apparatus (size 1); extracellular (size 1); vacuole (size 1); mitochondrion (size 1); nucleolus (size 1)

Species
- VPg [cytoplasm]: symbol s_VPg_cyt_p
- TUBA2[AT1G50010]: symbol s_TUBA2_cyt_p
- TUA2|VPg: symbol s_TUA2VPg_cyt_c; in cytoplasm
- TCP8[AT1G58100]: symbol s_TCP8_nuc_pa
- NAC019[AT1G52890] [nucleus]: symbol s_NAC019_nuc_pa
- NAC019|TCP8: symbol s_NAC019TCP8_nuc_c; in nucleus
- OPR[AT1G76680,AT1G76690,AT2G06050]: symbol s_OPR_per_pa
- TGA2,5,6[AT3G12250,AT5G06950,AT5G06960]: symbol s_TGA256_nuc_pa
- AGO1[AT1G48410] [nucleus]: symbol s_AGO1_nuc_nc
- miR168[AT4G19395,MIR168] [cytoplasm]: symbol s_miR168_cyt_pa
- FKBP65[AT5G48570]: symbol s_FKBP65_cyt_pa
- ORA59[AT1G06160] [nucleus]: symbol s_ORA59_nuc_pa
- ICS[AT1G18870,AT1G74710]: symbol s_ICS_chl_pa
- EIN3(like)[AT2G27050,AT3G20770] [nucleus]: symbol s_EIN3like_nuc_pa
- tZ-ribotide: symbol s_tZribotide_cyt_m; in cytoplasm
- DZ-ribotide: symbol s_DZribotide_cyt_m; in cytoplasm
- IAA-Leu: symbol s_IAALeu_cyt_m; in cytoplasm
- IAA [cytoplasm]: symbol s_IAA_cyt_m
- ILR1[AT3G02875]: symbol s_ILR1_cyt_pa
- HSF[AT2G26150] [cytoplasm]: symbol s_HSF_cyt_pa
- Heat: symbol s_Heat_cyt_ab; in cytoplasm
- EDS1|PAD4: symbol s_EDS1PAD4_nuc_ca; in nucleus
- NPR1[AT1G64280] [nucleus]: symbol s_NPR1_nuc_pa
- InsP7: symbol s_InsP7_cyt_m; in cytoplasm
- InsP8: symbol s_InsP8_cyt_m; in cytoplasm
- VIH1[AT5G15070]: symbol s_VIH1_cyt_pa
- MPK4[AT4G01370] [cytoplasm]: symbol s_MPK4_cyt_pa
- cZ-riboside: symbol s_cZriboside_cyt_m; in cytoplasm
- cZ-ribotide: symbol s_cZribotide_cyt_m; in cytoplasm
- ADK[AT3G09820,AT5G03300]: symbol s_ADK_cyt_pa
- HSP[AT1G07400,AT1G09080,AT1G16030,AT1G53540,AT1G54050,AT1G56410,AT1G59860,AT2G19310,AT2G29500,AT3G09440,AT3G12580,AT3G46230,AT4G10250,AT4G24280,AT4G37910,AT5G02490,AT5G02500,AT5G09590,AT5G12020,AT5G12030,AT5G28540,AT5G37670,AT5G42020,AT5G49910,AT5G59720,PGSC0003DMG400027750,SOTUB04G010180.1.1,SOTUB09G009340.1.1]: symbol s_HSP_cyt_pa
- WRKY70[AT3G56400] [cytoplasm]: symbol s_WRKY70_cyt_pa
- MYB33,44,65[AT3G11440,AT5G06100,AT5G67300,SOTUB06G030530.1.1] [cytoplasm]: symbol s_MYB334465_cyt_pa
- NPR1|NPR1: symbol s_NPR1NPR1_cyt_ca; in cytoplasm
- NPR1[AT1G64280] [cytoplasm]: symbol s_NPR1_cyt_p
- TRX-H[AT1G45145,AT5G42980] [cytoplasm]: symbol s_TRXH_cyt_pa
- UTR1[AT2G02810]: symbol s_UTR1_cyt_pa
- UDP-Glc: symbol s_UDPGlc_cyt_m; in cytoplasm
- cZ: symbol s_cZ_cyt_m; in cytoplasm
- cZ-glucosides: symbol s_cZglucosides_cyt_m; in cytoplasm
- UGT[AT1G22400,AT2G36750,AT2G36800,AT5G05860,AT5G05870]: symbol s_UGT_cyt_pa
- EBF|SCF: symbol s_EBFSCF_cyt_ca; in cytoplasm
- BIK1[AT2G39660] [cytoplasm]: symbol s_BIK1_cyt_p
- BIK1[AT2G39660] [cytoplasm]: symbol s_BIK1_cyt_pa
- SIK1[AT1G69220]: symbol s_SIK1_cyt_pa
- JAZ[AT1G17380,AT1G19180,AT1G30135,AT1G48500,AT1G70700,AT1G72450,AT1G74950,AT2G34600,AT3G17860,AT3G43440,AT5G13220,AT5G20900] [nucleus]: symbol s_JAZ_nuc_pa
- COI1|JA-Ile|SCF: symbol s_COI1JAIleSCF_cyt_ca; in cytoplasm
- RDR1,6[AT1G14790,AT3G49500]: symbol s_RDR16_cyt_pa
- CAMTA3[AT2G22300,SOTUB04G020530.1.1] [cytoplasm]: symbol s_CAMTA3_cyt_pa
- TIP1-2[AT3G26520]: symbol s_TIP12_cyt_p
- TIP1-2|VPg: symbol s_TIP12VPg_cyt_c; in cytoplasm
- potyvirus [cytoplasm]: symbol s_potyvirus_cyt_pa
- Trichome-initiation: symbol s_Trichomeinitiation_cyt_pra; in cytoplasm
- MeIAA: symbol s_MeIAA_cyt_m; in cytoplasm
- IAMT1[AT5G55250]: symbol s_IAMT1_cyt_pa
- ARF[AT1G19850,AT2G33860,AT5G60450,AT5G62000] [nucleus]: symbol s_ARF_nuc_p
- TAS3[AT3G17185,AT5G49615]: symbol s_TAS3_cyt_nc
- RBOH[AT1G09090,AT1G19230,AT1G64060,AT3G45810,AT4G11230,AT4G25090,AT5G07390,AT5G47910,AT5G51060,AT5G60010,SOTUB06G025550.1.1,SOTUB06G025580.1.1,SOTUB08G028720.1.1] [apoplast]: symbol s_RBOH_ap_p
- RBOH[AT1G09090,AT1G19230,AT1G64060,AT3G45810,AT4G11230,AT4G25090,AT5G07390,AT5G47910,AT5G51060,AT5G60010,SOTUB06G025550.1.1,SOTUB06G025580.1.1,SOTUB08G028720.1.1] [apoplast]: symbol s_RBOH_ap_pa
- LECRK19[AT5G60300] [cytoplasm]: symbol s_LECRK19_cyt_pa
- WRKY53[AT4G23810]: symbol s_WRKY53_nuc_pa
- UPL5[AT4G12570]: symbol s_UPL5_cyt_pa
- ROS [cytoplasm]: symbol s_ROS_cyt_m
- AOX[AT1G32350,AT3G22370]: symbol s_AOX_cyt_pa
- BGLU30[AT3G60140]: symbol s_BGLU30_cyt_p
- CAMTA3[AT2G22300,SOTUB04G020530.1.1] [nucleus]: symbol s_CAMTA3_nuc_pa
- SR1IP1[AT5G67385]: symbol s_SR1IP1_nuc_pa
- DZ-riboside: symbol s_DZriboside_cyt_m; in cytoplasm
- GRX480[AT1G28480] [nucleus]: symbol s_GRX480_nuc_pa
- ERF1[AT3G23240,AT4G17500,SOTUB12G018730.1.1] [nucleus]: symbol s_ERF1_nuc_pa
- BSU1[AT1G03445] [cytoplasm]: symbol s_BSU1_cyt_p
- BSU1[AT1G03445] [cytoplasm]: symbol s_BSU1_cyt_pa
- CDG1[AT3G26940]: symbol s_CDG1_cyt_pa
- Ca2+ [cytoplasm]: symbol s_Ca2_cyt_m
- TNL[unknown]: symbol s_TNL_cyt_pa
- AHK2,3,4[AT1G27320,AT2G01830,AT5G35750] [endoplasmic reticulum]: symbol s_AHK234_er_p
- AHK2,3,4[AT1G27320,AT2G01830,AT5G35750] [endoplasmic reticulum]: symbol s_AHK234_er_pa
- tZ: symbol s_tZ_cyt_m; in cytoplasm
- WRKY46[AT2G46400]: symbol s_WRKY46_nuc_pa
- WRKY8[AT5G46350] [nucleus]: symbol s_WRKY8_nuc_pa
- PR1[AT2G14580,AT2G14610,SOTUB09G006090.1.1,SOTUB09G006100.1.1,SOTUB09G006110.1.1] [cytoplasm]: symbol s_PR1_cyt_pa
- PR1[AT2G14580,AT2G14610,SOTUB09G006090.1.1,SOTUB09G006100.1.1,SOTUB09G006110.1.1] [cytoplasm]: symbol s_PR1_cyt_p
- EIN2[AT5G03280] [cytoplasm]: symbol s_EIN2_cyt_pa
- CAT[AT1G20620,AT1G20630,AT4G35090,SOTUB12G027890.1.1] [peroxisome]: symbol s_CAT_per_pa
- MAPKKK8[AT4G08500] [cytoplasm]: symbol s_MAPKKK8_cyt_p
- MAPKKK8[AT4G08500] [cytoplasm]: symbol s_MAPKKK8_cyt_pa
- WRKY28[AT4G18170] [nucleus]: symbol s_WRKY28_nuc_pa
- CAT[AT1G20620,AT1G20630,AT4G35090,SOTUB12G027890.1.1] [peroxisome]: symbol s_CAT_per_p
- SA [cytoplasm]: symbol s_SA_cyt_m
- APX[AT1G07890,AT3G09640,AT4G09010,AT4G32320,AT4G35000,AT4G35970]: symbol s_APX_cyt_pa
- HSP90[AT2G04030,AT3G07770,AT4G24190,AT5G52640,AT5G56000,AT5G56010,AT5G56030]: symbol s_HSP90_cyt_p
- SGT1[AT4G11260,AT4G23570] [cytoplasm]: symbol s_SGT1_cyt_p
- HSP70[AT3G12580]: symbol s_HSP70_cyt_p
- HSP70|HSP90|SGT1 [cytoplasm]: symbol s_HSP70HSP90SGT1_cyt_c
- WRKY48[AT5G49520] [nucleus]: symbol s_WRKY48_nuc_pa
- GPX[AT1G63460,AT2G25080,AT2G31570,AT2G43350,AT2G48150,AT3G63080,AT4G11600,AT4G31870]: symbol s_GPX_cyt_pa
- DZ: symbol s_DZ_cyt_m; in cytoplasm
- ACS[AT1G01480,AT2G22810,AT3G49700,AT3G61510,AT4G08040,AT4G11280,AT4G26200,AT4G37770,AT5G65800] [cytoplasm]: symbol s_ACS_cyt_p
- WRKY33[AT2G38470] [nucleus]: symbol s_WRKY33_nuc_pa
- CPS[AT4G02780,SOTUB06G034690.1.1]: symbol s_CPS_cyt_pa
- vsiRNA34327: symbol s_vsiRNA34327_cyt_nc; in cytoplasm
- iP: symbol s_iP_cyt_m; in cytoplasm
- MYC2[AT1G32640] [nucleus]: symbol s_MYC2_nuc_pa
- COI1[AT2G39940] [cytoplasm]: symbol s_COI1_cyt_p
- COI1[AT2G39940] [cytoplasm]: symbol s_COI1_cyt_pa
- HSP70|HSP90|SGT1 [cytoplasm]: symbol s_HSP70HSP90SGT1_cyt_ca
- L-Met: symbol s_LMet_cyt_m; in cytoplasm
- SAMe [cytoplasm]: symbol s_SAMe_cyt_m
- SAMS[AT1G02500,AT2G36880,AT3G17390,AT4G01850] [cytoplasm]: symbol s_SAMS_cyt_pa
- GA20ox[AT1G44090,AT1G60980,AT4G25420,AT5G07200,AT5G51810,SOTUB01G031210.1.1,SOTUB03G007160.1.1,SOTUB09G017710.1.1,SOTUB10G011620.1.1,SOTUB11G029030.1.1] [cytoplasm]: symbol s_GA20ox_cyt_pa
- vsiRNA12986: symbol s_vsiRNA12986_cyt_nc; in cytoplasm
- NAC055[AT3G15500] [nucleus]: symbol s_NAC055_nuc_pa
- TIR1[AT3G62980] [cytoplasm]: symbol s_TIR1_cyt_p
- TIR1[AT3G62980] [cytoplasm]: symbol s_TIR1_cyt_pa
- SGT1[AT4G11260,AT4G23570] [cytoplasm]: symbol s_SGT1_cyt_pa
- NIMIN[AT1G02450,AT1G09415,AT3G25882]: symbol s_NIMIN_nuc_p
- NIMIN|NPR1: symbol s_NIMINNPR1_nuc_ca; in nucleus
- NAC072[AT4G27410] [nucleus]: symbol s_NAC072_nuc_pa
- CDPK[AT1G35670,AT2G17290,AT3G10660,AT4G09570,AT4G35310,AT5G04870,SOTUB12G031760.1.1] [cytoplasm]: symbol s_CDPK_cyt_p
- CDPK[AT1G35670,AT2G17290,AT3G10660,AT4G09570,AT4G35310,AT5G04870,SOTUB12G031760.1.1] [cytoplasm]: symbol s_CDPK_cyt_pa
- CO2-deficiency [chloroplast]: symbol s_CO2deficiency_chl_pr
- CO2-deficiency [chloroplast]: symbol s_CO2deficiency_chl_pra
- Waterlogging: symbol s_Waterlogging_cyt_ab; in cytoplasm
- ACC: symbol s_ACC_cyt_m; in cytoplasm
- ACS[AT1G01480,AT2G22810,AT3G49700,AT3G61510,AT4G08040,AT4G11280,AT4G26200,AT4G37770,AT5G65800] [cytoplasm]: symbol s_ACS_cyt_pa
- NAC92[AT5G39610] [cytoplasm]: symbol s_NAC92_cyt_p
- NAC92[AT5G39610] [cytoplasm]: symbol s_NAC92_cyt_pa
- O2-deficiency: symbol s_O2deficiency_cyt_pr; in cytoplasm
- ET: symbol s_ET_cyt_m; in cytoplasm
- ACO[AT1G05010,AT1G12010,AT1G62380,AT1G77330,AT2G19590,SOTUB07G018820.1.1] [cytoplasm]: symbol s_ACO_cyt_pa
- GA3ox[AT1G15550,AT1G80330,AT1G80340,AT4G21690,SOTUB06G023360.1.1]: symbol s_GA3ox_cyt_pa
- phasiRNA931[PHASIRNA931]: symbol s_phasiRNA931_cyt_nc
- CI [cytoplasm]: symbol s_CI_cyt_p
- AGO1[AT1G48410] [cytoplasm]: symbol s_AGO1_cyt_pa
- AGO1,5,7,10|CI: symbol s_AGO15710CI_cyt_ca; in cytoplasm
- DELLA|GA|GID1: symbol s_DELLAGAGID1_cyt_ca; in cytoplasm
- GID|SCF: symbol s_GIDSCF_cyt_ca; in cytoplasm
- ENDO1[AT1G11190]: symbol s_ENDO1_cyt_p
- GA|GID1|SLR1: symbol s_GAGID1SLR1_cyt_ca; in cytoplasm
- SAGT[AT2G43820,AT2G43840]: symbol s_SAGT_cyt_pa
- CPIP[AT1G10350,AT3G08910]: symbol s_CPIP_cyt_pa
- CP [cytoplasm]: symbol s_CP_cyt_p
- CP|CPIP: symbol s_CPCPIP_cyt_ca; in cytoplasm
- RISC - vsiRNA [cytoplasm]: symbol s_RISCvsiRNA_cyt_pr
- ATG13A[AT3G49590] [cytoplasm]: symbol s_ATG13A_cyt_pa
- ATG13A[AT3G49590] [cytoplasm]: symbol s_ATG13A_cyt_p
- TORC1: symbol s_TORC1_cyt_ca; in cytoplasm
- MYB33,44,65[AT3G11440,AT5G06100,AT5G67300,SOTUB06G030530.1.1] [cytoplasm]: symbol s_MYB334465_cyt_p
- miR159AB[AT1G18075,AT1G73687]: symbol s_miR159AB_cyt_nc
- HC-Pro [cytoplasm]: symbol s_HCPro_cyt_p
- DXPS2[AT4G15560]: symbol s_DXPS2_cyt_p
- DXPS2|HC-Pro: symbol s_DXPS2HCPro_cyt_ca; in cytoplasm
- miR319a-3p[MIR319A-3P]: symbol s_miR319a3p_cyt_nc
- AREB/ABF[AT1G45249,AT1G49720,AT3G19290,AT4G34000] [cytoplasm]: symbol s_AREBABF_cyt_pa
- miR167e-3p[MIR167E-3P]: symbol s_miR167e3p_cyt_nc
- WRKY30[AT5G24110]: symbol s_WRKY30_cyt_p
- WRKY30|WRKY53: symbol s_WRKY30WRKY53_cyt_ca; in cytoplasm
- D53[OS11G0104300]: symbol s_D53_cyt_pa
- D14|MAX2|SCF: symbol s_D14MAX2SCF_cyt_ca; in cytoplasm
- CML12[AT2G41100] [cytoplasm]: symbol s_CML12_cyt_p
- CML12[AT2G41100] [cytoplasm]: symbol s_CML12_cyt_pa
- WRKY57[AT1G69310]: symbol s_WRKY57_nuc_pa
- JAZ|WRKY57: symbol s_JAZWRKY57_cyt_ca; in cytoplasm
- GA: symbol s_GA_cyt_m; in cytoplasm
- Cu2+ [cytoplasm]: symbol s_Cu2_cyt_m
- Cu2+ [endoplasmic reticulum]: symbol s_Cu2_er_m
- HMA[AT1G63440,AT5G44790]: symbol s_HMA_er_pa
- ATPB[ATCG00480]: symbol s_ATPB_cyt_p
- ATPB|HC-Pro: symbol s_ATPBHCPro_cyt_ca; in cytoplasm
- AUX/IAA[AT1G04100,AT1G04240,AT1G04250,AT1G04550,AT1G15050,AT1G15580,AT1G51950,AT1G52830,AT1G80390,AT2G01200,AT2G22670,AT2G33310,AT2G46990,AT3G04730,AT3G15540,AT3G16500,AT3G17600,AT3G23030,AT3G23050,AT3G62100,AT4G14550,AT4G14560,AT4G28640,AT4G29080,AT4G32280,AT5G25890,AT5G43700,AT5G57420,AT5G65670]: symbol s_AUXIAA_nuc_pa
- AUX/IAA|WRKY57: symbol s_AUXIAAWRKY57_cyt_ca; in cytoplasm
- miR6022[MIR6022-3P]: symbol s_miR6022_cyt_nc
- OPDA [chloroplast]: symbol s_OPDA_chl_m
- OPDA [peroxisome]: symbol s_OPDA_per_m
- CTS[AT4G39850] [chloroplast]: symbol s_CTS_chl_pa
- SCL14[AT1G07530]: symbol s_SCL14_nuc_p
- SCL14|TGA2,5,6: symbol s_SCL14TGA256_nuc_ca; in nucleus
- RIN4[AT3G25070]: symbol s_RIN4_cyt_p
- NDR1[AT3G20600]: symbol s_NDR1_cyt_p
- NDR1|RIN4: symbol s_NDR1RIN4_cyt_ca; in cytoplasm
- PID[AT2G34650]: symbol s_PID_cyt_pa
- CML12|PID: symbol s_CML12PID_cyt_c; in cytoplasm
- JA [peroxisome]: symbol s_JA_per_m
- JA [cytoplasm]: symbol s_JA_cyt_m
- JAT2[AT2G39350]: symbol s_JAT2_per_pa
- OBE1[AT3G07780]: symbol s_OBE1_cyt_p
- OBE1|VPg: symbol s_OBE1VPg_cyt_ca; in cytoplasm
- WRKY6,18[AT4G31800] [nucleus]: symbol s_WRKY618_nuc_pa
- NPR1[AT1G64280] [cytoplasm]: symbol s_NPR1_cyt_pa
- SNRK2[AT1G10940,AT1G78290,AT4G33950,SOTUB02G032470.1.1] [cytoplasm]: symbol s_SNRK2_cyt_pa
- MOS[AT1G80680,AT4G02150,AT5G05680]: symbol s_MOS_nuc_pa
- RH8[AT4G00660]: symbol s_RH8_cyt_p
- RH8|VPg: symbol s_RH8VPg_cyt_ca; in cytoplasm
- ARR-A[AT1G10470,AT1G19050,AT1G59940,AT1G74890,AT2G40670,AT2G41310,AT3G48100,AT3G56380,AT3G57040,AT5G62920] [nucleus]: symbol s_ARRA_nuc_p
- ARR-B[AT1G49190,AT1G67710,AT2G01760,AT2G25180,AT2G27070,AT3G16857,AT3G62670,AT4G16110,AT4G31920,AT5G07210,AT5G58080] [nucleus]: symbol s_ARRB_nuc_pa
- ETR[AT1G04310,AT1G66340,AT2G40940,AT3G04580,AT3G23150] [endoplasmic reticulum]: symbol s_ETR_er_p
- ETR[AT1G04310,AT1G66340,AT2G40940,AT3G04580,AT3G23150] [endoplasmic reticulum]: symbol s_ETR_er_pa
- PBP1[AT5G54490] [cytoplasm]: symbol s_PBP1_cyt_p
- PBP1[AT5G54490] [cytoplasm]: symbol s_PBP1_cyt_pa
- CTR|ETR [endoplasmic reticulum]: symbol s_CTRETR_er_c
- CTR|ETR [endoplasmic reticulum]: symbol s_CTRETR_er_ca
- RTE1[AT2G26070]: symbol s_RTE1_ga_pa
- NAC032[AT1G77450]: symbol s_NAC032_cyt_pa
- PBP1|PID: symbol s_PBP1PID_cyt_c; in cytoplasm
- EIN2[AT5G03280] [endoplasmic reticulum]: symbol s_EIN2_er_p
- EIN2[AT5G03280] [endoplasmic reticulum]: symbol s_EIN2_er_pa
- ETP|SCF: symbol s_ETPSCF_cyt_ca; in cytoplasm
- MIND1[AT5G24020]: symbol s_MIND1_cyt_p
- HC-Pro|MIND1: symbol s_HCProMIND1_cyt_ca; in cytoplasm
- 9-cis-β-carotene: symbol s_9cisbetacarotene_cyt_m; in cytoplasm
- 9-cis-10′-apo-β-carotenal: symbol s_9cis10primeapobetacarotenal_cyt_m; in cytoplasm
- CCD[AT2G44990,AT4G32810]: symbol s_CCD_cyt_pa
- CL: symbol s_CL_cyt_m; in cytoplasm
- EIN3(like)|JAZ: symbol s_EIN3likeJAZ_nuc_ca; in nucleus
- D14[AT3G03990] [cytoplasm]: symbol s_D14_cyt_p
- D14[AT3G03990] [cytoplasm]: symbol s_D14_cyt_pa
- SL: symbol s_SL_cyt_m; in cytoplasm
- KRP1[AT4G27280] [cytoplasm]: symbol s_KRP1_cyt_p
- KRP1[AT4G27280] [cytoplasm]: symbol s_KRP1_cyt_pa
- SCF: symbol s_SCF_cyt_ca; in cytoplasm
- COI1[AT2G39940] [nucleus]: symbol s_COI1_nuc_pa
- JA-Ile: symbol s_JAIle_cyt_m; in cytoplasm
- CA-CoA: symbol s_CACoA_per_m; in peroxisome
- BD: symbol s_BD_cyt_m; in cytoplasm
- CHY1[AT5G65940]: symbol s_CHY1_per_pa
- prenyl-tRNA: symbol s_prenyltRNA_cyt_m; in cytoplasm
- cis-prenyl-tRNA: symbol s_cisprenyltRNA_cyt_m; in cytoplasm
- REM12[AT2G24680]: symbol s_REM12_cyt_p
- REM12|VPg: symbol s_REM12VPg_cyt_c; in cytoplasm
- LOG[AT2G28305,AT2G35990,AT2G37210,AT3G53450,AT4G35190,AT5G06300,AT5G11950,AT5G26140]: symbol s_LOG_cyt_pa
- CO[AT5G15840,SOTUB02G033400.1.1]: symbol s_CO_cyt_pa
- CDF1[PGSC0003DMG400018408,SOLTU.DM.05G005140.1] [nucleus]: symbol s_CDF1_nuc_pa
- SP6A[PGSC0003DMG400023365,SOLTU.DM.05G026370.1]: symbol s_SP6A_nuc_pa
- SES[unknown]: symbol s_SES_nuc_mi
- DELLA[AT1G14920,AT1G66350,AT2G01570,AT3G03450,AT5G17490] [nucleus]: symbol s_DELLA_nuc_p
- DELLA|JAZ: symbol s_DELLAJAZ_nuc_ca; in nucleus
- CYP81F4[AT4G37410]: symbol s_CYP81F4_cyt_pa
- CI|VPg: symbol s_CIVPg_cyt_c; in cytoplasm
- EIF4E1[AT4G18040]: symbol s_EIF4E1_cyt_p
- EIF4E|VPg: symbol s_EIF4EVPg_cyt_c; in cytoplasm
- DELLA|MYC: symbol s_DELLAMYC_nuc_ca; in nucleus
- DR4[AT1G73330]: symbol s_DR4_cyt_pa
- tZ-riboside: symbol s_tZriboside_cyt_m; in cytoplasm
- YUC[AT1G04180,AT4G13260,AT4G28720]: symbol s_YUC_cyt_pa
- ERF016[AT5G21960]: symbol s_ERF016_cyt_pa
- ICR1[AT1G17140]: symbol s_ICR1_cyt_pa
- CMI1|ICR1: symbol s_CMI1ICR1_cyt_c; in cytoplasm
- tZ-glucoside: symbol s_tZglucoside_cyt_m; in cytoplasm
- BT4[AT5G67480]: symbol s_BT4_cyt_pa
- ERF11[AT1G28370] [nucleus]: symbol s_ERF11_nuc_pa
- GID[AT3G05120,AT3G63010,AT4G24210,AT5G27320,LOC_OS02G36974,LOC_OS05G33730]: symbol s_GID_nuc_pa
- LECRK19[AT5G60300] [cytoplasm]: symbol s_LECRK19_cyt_p
- eATP: symbol s_eATP_x_m; in extracellular
- iP-ribotide: symbol s_iPribotide_cyt_m; in cytoplasm
- iP-riboside: symbol s_iPriboside_cyt_m; in cytoplasm
- EIF4E|HC-Pro: symbol s_EIF4EHCPro_cyt_c; in cytoplasm
- IAA [chloroplast]: symbol s_IAA_chl_m
- IAA-Glu: symbol s_IAAGlu_chl_m; in chloroplast
- UGT84B1[AT2G23260]: symbol s_UGT84B1_chl_pa
- PAA2[AT2G05840]: symbol s_PAA2_cyt_p
- HC-Pro|PAA2: symbol s_HCProPAA2_cyt_ca; in cytoplasm
- BRI1[AT4G39400] [cytoplasm]: symbol s_BRI1_cyt_pa
- EDS1[AT3G48090] [cytoplasm]: symbol s_EDS1_cyt_pa
- EDS1[AT3G48090] [nucleus]: symbol s_EDS1_nuc_pa
- IAA-Asp: symbol s_IAAAsp_cyt_m; in cytoplasm
- GH3[AT2G47750,AT4G27260]: symbol s_GH3_cyt_pa
- PBB2[AT5G40580]: symbol s_PBB2_cyt_p
- HC-Pro|PBB2: symbol s_HCProPBB2_cyt_ca; in cytoplasm
- Phe [cytoplasm]: symbol s_Phe_cyt_m
- L-Dopa: symbol s_LDopa_cyt_m; in cytoplasm
- DOPAL: symbol s_DOPAL_cyt_m; in cytoplasm
- PAA: symbol s_PAA_cyt_m; in cytoplasm
- ELI5[AT2G20340]: symbol s_ELI5_cyt_pa
- EIJP1[AT2G24860] [chloroplast]: symbol s_EIJP1_chl_pa
- EIJP1[AT2G24860] [cytoplasm]: symbol s_EIJP1_cyt_pa
- LSD1[AT4G20380]: symbol s_LSD1_cyt_p
- CAT|LSD1: symbol s_CATLSD1_cyt_ca; in cytoplasm
- EDS1[AT3G48090] [cytoplasm]: symbol s_EDS1_cyt_p
- NPR1|TGA2,5,6 [nucleus]: symbol s_NPR1TGA256_nuc_c
- NPR1|TGA2,5,6 [nucleus]: symbol s_NPR1TGA256_nuc_ca
- EDS1|PAD4|SAG: symbol s_EDS1PAD4SAG_nuc_ca; in nucleus
- ACX[AT1G06290,AT2G35690,AT4G16760,AT5G65110,SOTUB10G008540.1.1] [peroxisome]: symbol s_ACX_per_p
- ACX[AT1G06290,AT2G35690,AT4G16760,AT5G65110,SOTUB10G008540.1.1] [peroxisome]: symbol s_ACX_per_pa
- Phenolics production: symbol s_Phenolicsproduction_cyt_pr; in cytoplasm
- p-Coumaric acid: symbol s_pCoumaricacid_cyt_m; in cytoplasm
- TOR[AT1G50030]: symbol s_TOR_cyt_pa
- miR398b[AT5G14545] [cytoplasm]: symbol s_miR398b_cyt_p
- HSFA1b[AT5G16820] [cytoplasm]: symbol s_HSFA1b_cyt_pa
- MAX2[AT2G42620]: symbol s_MAX2_cyt_pa
- Ade: symbol s_Ade_cyt_m; in cytoplasm
- CKX[AT1G75450,AT2G19500,AT2G41510,AT3G63440,AT4G29740,AT5G21482,AT5G56970]: symbol s_CKX_cyt_pa
- SOD[AT1G08830,AT1G12520,AT2G28190,AT3G56350,AT5G18100] [cytoplasm]: symbol s_SOD_cyt_p
- miR398b[AT5G14545] [cytoplasm]: symbol s_miR398b_cyt_mi
- iP-glucosides: symbol s_iPglucosides_cyt_m; in cytoplasm
- AHP[AT1G03430,AT1G80100,AT3G16360,AT3G21510,AT3G29350,AT5G39340] [cytoplasm]: symbol s_AHP_cyt_pa
- AHP[AT1G03430,AT1G80100,AT3G16360,AT3G21510,AT3G29350,AT5G39340] [nucleus]: symbol s_AHP_nuc_pa
- PDF1.2[AT2G26020,AT5G44420,AT5G44430]: symbol s_PDF12_cyt_pa
- HSFA1b[AT5G16820] [cytoplasm]: symbol s_HSFA1b_cyt_p
- ERF1[AT3G23240,AT4G17500,SOTUB12G018730.1.1] [cytoplasm]: symbol s_ERF1_cyt_pa
- SA-Asp: symbol s_SAAsp_cyt_m; in cytoplasm
- WRKY33[AT2G38470] [nucleus]: symbol s_WRKY33_nuc_p
- DMAPP: symbol s_DMAPP_cyt_m; in cytoplasm
- tRNA-adenine: symbol s_tRNAadenine_cyt_m; in cytoplasm
- IPT2,9[AT2G27760,AT5G20040]: symbol s_IPT29_cyt_pa
- LST8[AT2G22040,AT3G18140]: symbol s_LST8_cyt_pa
- RAPTOR2[AT3G08850,AT5G01770] [cytoplasm]: symbol s_RAPTOR2_cyt_p
- PAD4[AT3G52430] [nucleus]: symbol s_PAD4_nuc_pa
- flg22: symbol s_flg22_cyt_pa; in cytoplasm
- trichous-bacteria: symbol s_trichousbacteria_cyt_f; in cytoplasm
- CYP735A1,A2[AT1G67110,AT5G38450]: symbol s_CYP735A1A2_cyt_pa
- DELLA[AT1G14920,AT1G66350,AT2G01570,AT3G03450,AT5G17490] [nucleus]: symbol s_DELLA_nuc_pa
- 12-OH-JA-Ile: symbol s_12OHJAIle_cyt_m; in cytoplasm
- CYP94[AT2G27690,AT3G48520]: symbol s_CYP94_cyt_pa
- RAPTOR2[AT3G08850,AT5G01770] [cytoplasm]: symbol s_RAPTOR2_cyt_pa
- ent-Copalyl-PP: symbol s_entCopalylPP_cyt_m; in cytoplasm
- ent-Kaurene: symbol s_entKaurene_cyt_m; in cytoplasm
- KS[AT1G79460]: symbol s_KS_cyt_pa
- Phytoene: symbol s_Phytoene_cyt_m; in cytoplasm
- all-trans-Phytofluene: symbol s_alltransPhytofluene_cyt_m; in cytoplasm
- PDS[AT4G14210]: symbol s_PDS_cyt_pa
- RPS12C[AT2G32060]: symbol s_RPS12C_cyt_p
- RPS12C|VPg: symbol s_RPS12CVPg_cyt_c; in cytoplasm
- MeSA: symbol s_MeSA_cyt_m; in cytoplasm
- MES[AT2G23560,AT2G23580,AT2G23600,AT2G23620,AT4G37150,PGSC0003DMG400000756,SOTUB02G012040.1.1]: symbol s_MES_cyt_pa
- NPR3[AT5G45110]: symbol s_NPR3_nuc_pa
- EIN3(like)[AT2G27050,AT3G20770] [nucleus]: symbol s_EIN3like_nuc_p
- ent-Kaurenoic acid: symbol s_entKaurenoicacid_cyt_m; in cytoplasm
- KO[AT5G25900]: symbol s_KO_cyt_pa
- OBE2[AT5G48160]: symbol s_OBE2_cyt_p
- OBE2|VPg: symbol s_OBE2VPg_cyt_c; in cytoplasm
- NPR4[AT4G19660]: symbol s_NPR4_nuc_pa
- GA12: symbol s_GA12_cyt_m; in cytoplasm
- KAO1,2[AT1G05160,AT2G32440]: symbol s_KAO12_cyt_pa
- Chor: symbol s_Chor_chl_m; in chloroplast
- IsoChor [chloroplast]: symbol s_IsoChor_chl_m
- MKK1[AT4G26070] [cytoplasm]: symbol s_MKK1_cyt_p
- MKK1[AT4G26070] [cytoplasm]: symbol s_MKK1_cyt_pa
- MKD1[AT5G11850]: symbol s_MKD1_cyt_pa
- GA9: symbol s_GA9_cyt_m; in cytoplasm
- Prep [chloroplast]: symbol s_Prep_chl_m
- CM[AT1G69370,AT3G29200,AT5G10870]: symbol s_CM_chl_pa
- Trp: symbol s_Trp_cyt_m; in cytoplasm
- IAM: symbol s_IAM_cyt_m; in cytoplasm
- iaaM[unknown]: symbol s_iaaM_cyt_pa
- GA20: symbol s_GA20_cyt_m; in cytoplasm
- Phe [chloroplast]: symbol s_Phe_chl_m
- CA [chloroplast]: symbol s_CA_chl_m
- PAL[AT2G37040,AT3G10340,AT3G53260,AT5G04230]: symbol s_PAL_chl_pa
- CBP60G[AT5G26920] [nucleus]: symbol s_CBP60G_nuc_pa
- BA [chloroplast]: symbol s_BA_chl_m
- AAO[AT1G04580,AT2G27150,AT5G20960] [chloroplast]: symbol s_AAO_chl_pa
- CA [peroxisome]: symbol s_CA_per_m
- 4CL[AT1G51680,AT1G62940,AT1G65060,AT3G21230,AT3G21240,AT4G05160,AT4G19010,AT5G63380]: symbol s_4CL_per_pa
- SARD1[AT1G73805] [nucleus]: symbol s_SARD1_nuc_pa
- SA [chloroplast]: symbol s_SA_chl_m
- BA2H[unknown]: symbol s_BA2H_chl_pa
- S-alkyl-thiohydroximate: symbol s_Salkylthiohydroximate_cyt_m; in cytoplasm
- Thiohydroximate: symbol s_Thiohydroximate_cyt_m; in cytoplasm
- SUR1[AT2G20610]: symbol s_SUR1_cyt_pa
- ACO[AT1G05010,AT1G12010,AT1G62380,AT1G77330,AT2G19590,SOTUB07G018820.1.1] [endoplasmic reticulum]: symbol s_ACO_er_pa
- ERF/ORA59[AT1G06160,AT4G17490,AT5G47230,AT5G51190]: symbol s_ERFORA59_nuc_pa
- 3H3PP-CoA: symbol s_3H3PPCoA_per_m; in peroxisome
- 3O3PP-CoA: symbol s_3O3PPCoA_per_m; in peroxisome
- GA8: symbol s_GA8_cyt_m; in cytoplasm
- C19-GA2ox[AT1G02400,AT1G30040,AT1G47990,AT1G78440,AT2G34555]: symbol s_C19GA2ox_cyt_pa
- PYL[AT1G01360,AT2G40330] [cytoplasm]: symbol s_PYL_cyt_p
- MYC|PYL: symbol s_MYCPYL_nuc_c; in nucleus
- CML|Ca2+ [nucleus]: symbol s_CMLCa2_nuc_ca
- SAMC[AT1G34065,AT4G39460]: symbol s_SAMC_cyt_pa
- JAM[AT1G01260,AT2G46510,AT4G16430] [nucleus]: symbol s_JAM_nuc_pa
- ATG1A[AT3G61960] [cytoplasm]: symbol s_ATG1A_cyt_pa
- ATG1A[AT3G61960] [cytoplasm]: symbol s_ATG1A_cyt_p
- Anthocyanin-accumulation: symbol s_Anthocyaninaccumulation_cyt_pra; in cytoplasm
- WD/bHLH/MYB [nucleus]: symbol s_WDbHLHMYB_nuc_ca
- SAG: symbol s_SAG_vac_m; in vacuole
- GA34: symbol s_GA34_cyt_m; in cytoplasm
- ROS [mitochondrion]: symbol s_ROS_mit_m
- SOD[AT1G08830,AT1G12520,AT2G28190,AT3G56350,AT5G18100] [mitochondrion]: symbol s_SOD_mit_pa
- GA-methylester: symbol s_GAmethylester_cyt_m; in cytoplasm
- GAMT1,2[AT4G26420,AT5G56300]: symbol s_GAMT12_cyt_pa
- O2: symbol s_O2_x_m; in extracellular
- ROS [extracellular]: symbol s_ROS_x_m
- β-Carotene: symbol s_betaCarotene_cyt_m; in cytoplasm
- D27[AT1G03055,OS11G0587000]: symbol s_D27_cyt_pa
- e-: symbol s_e_chl_m; in chloroplast
- ROS [chloroplast]: symbol s_ROS_chl_m
- CLA: symbol s_CLA_cyt_m; in cytoplasm
- MAX1[AT2G26170]: symbol s_MAX1_cyt_pa
- PR2[AT3G57260]: symbol s_PR2_cyt_pa
- Geranylgeranyl-PP: symbol s_GeranylgeranylPP_cyt_m; in cytoplasm
- HMBDP: symbol s_HMBDP_cyt_m; in cytoplasm
- ISPH[AT4G34350] [cytoplasm]: symbol s_ISPH_cyt_pa
- MeCLA: symbol s_MeCLA_cyt_m; in cytoplasm
- TIR1[AT3G62980] [nucleus]: symbol s_TIR1_nuc_p
- TIR1[AT3G62980] [nucleus]: symbol s_TIR1_nuc_pa
- ALA: symbol s_ALA_chl_m; in chloroplast
- MDA: symbol s_MDA_chl_m; in chloroplast
- IPT1,3,4,5,6,7,8[AT1G25410,AT1G68460,AT3G19160,AT3G23630,AT3G63110,AT4G24650,AT5G19040] [cytoplasm]: symbol s_IPT1345678_cyt_pa
- Thr: symbol s_Thr_cyt_m; in cytoplasm
- Ile: symbol s_Ile_cyt_m; in cytoplasm
- OMR1[AT3G10050]: symbol s_OMR1_cyt_pa
- phospholipids [chloroplast]: symbol s_phospholipids_chl_m
- DAD1[AT2G44810]: symbol s_DAD1_chl_pa
- 13-HPOT: symbol s_13HPOT_chl_m; in chloroplast
- LOX[AT1G17420,AT1G55020,AT1G67560,AT1G72520,AT3G22400,AT3G45140,SOTUB03G034620.1.1] [chloroplast]: symbol s_LOX_chl_pa
- Growth [cytoplasm]: symbol s_Growth_cyt_pr
- Growth [cytoplasm]: symbol s_Growth_cyt_pra
- 12,13-EOT: symbol s_1213EOT_chl_m; in chloroplast
- AOS[AT5G42650]: symbol s_AOS_chl_pa
- HSFA6b[AT3G22830]: symbol s_HSFA6b_cyt_pa
- OPDA [cytoplasm]: symbol s_OPDA_cyt_m
- JASSY[AT1G70480]: symbol s_JASSY_cyt_pa
- AOC[AT1G13280,AT3G25760,AT3G25770,AT3G25780]: symbol s_AOC_chl_pa
- DZ-glucosides: symbol s_DZglucosides_cyt_m; in cytoplasm
- OPC8: symbol s_OPC8_per_m; in peroxisome
- GH3.7[AT1G23160]: symbol s_GH37_nuc_p
- ARF[AT1G19850,AT2G33860,AT5G60450,AT5G62000] [nucleus]: symbol s_ARF_nuc_pa
- R-gene|potyvirus: symbol s_Rgenepotyvirus_cyt_ca; in cytoplasm
- RBX[AT3G42830,AT5G20570]: symbol s_RBX_cyt_p
- CUL[AT1G02980,AT1G43140,AT4G02570]: symbol s_CUL_cyt_p
- ASK[AT1G06390,AT1G75950,AT5G42190]: symbol s_ASK_cyt_pa
- OPC8-CoA: symbol s_OPC8CoA_per_m; in peroxisome
- OPCL1[AT1G20510]: symbol s_OPCL1_per_pa
- HSP18.1-CI[AT5G59720]: symbol s_HSP181CI_cyt_pa
- SAUR41[AT1G16510]: symbol s_SAUR41_cyt_pa
- γ-Carotene: symbol s_gammaCarotene_cyt_m; in cytoplasm
- LCY1[AT3G10230]: symbol s_LCY1_cyt_pa
- RANGAP[AT3G63130]: symbol s_RANGAP_cyt_pa
- Rx[unknown]: symbol s_Rx_cyt_p
- RANGAP|Rx: symbol s_RANGAPRx_cyt_ca; in cytoplasm
- PYL[AT1G01360,AT2G40330] [cytoplasm]: symbol s_PYL_cyt_pa
- ABA [cytoplasm]: symbol s_ABA_cyt_m
- OPC6-CoA: symbol s_OPC6CoA_per_m; in peroxisome
- WRKY8[AT5G46350] [nucleus]: symbol s_WRKY8_nuc_p
- OPC4-CoA: symbol s_OPC4CoA_per_m; in peroxisome
- MFP[AT3G06860,AT3G15290,AT4G29010]: symbol s_MFP_per_pa
- PP2C[AT3G11410,SOLTU.DM.03G012480.1,SOLTU.DM.06G031720.1,SOTUB03G021270.1.1,SOTUB06G032210.1.1] [cytoplasm]: symbol s_PP2C_cyt_pa
- PP2C[AT3G11410,SOLTU.DM.03G012480.1,SOLTU.DM.06G031720.1,SOTUB03G021270.1.1,SOTUB06G032210.1.1] [cytoplasm]: symbol s_PP2C_cyt_p
- WRKY28[AT4G18170] [nucleus]: symbol s_WRKY28_nuc_p
- SNRK2[AT1G10940,AT1G78290,AT4G33950,SOTUB02G032470.1.1] [cytoplasm]: symbol s_SNRK2_cyt_p
- WRKY48[AT5G49520] [nucleus]: symbol s_WRKY48_nuc_p
- CBP60G[AT5G26920] [nucleus]: symbol s_CBP60G_nuc_p
- CML|Ca2+ [cytoplasm]: symbol s_CMLCa2_cyt_ca
- CAMTA3[AT2G22300,SOTUB04G020530.1.1] [cytoplasm]: symbol s_CAMTA3_cyt_p
- GPAphid2[unknown]: symbol s_GPAphid2_cyt_p
- GPAphid2|RANGAP: symbol s_GPAphid2RANGAP_cyt_ca; in cytoplasm
- Lycopene: symbol s_Lycopene_cyt_m; in cytoplasm
- all-trans-Neurosporene: symbol s_alltransNeurosporene_cyt_m; in cytoplasm
- ZDS1[AT3G04870]: symbol s_ZDS1_cyt_pa
- MPK3,6[AT2G43790,AT3G45640] [cytoplasm]: symbol s_MPK36_cyt_pa
- GBF4[AT1G03970] [nucleus]: symbol s_GBF4_nuc_p
- GBF4[AT1G03970] [nucleus]: symbol s_GBF4_nuc_pa
- all-trans-zeta-Carotene: symbol s_alltranszetaCarotene_cyt_m; in cytoplasm
- BAK1|FLS2|flg22: symbol s_BAK1FLS2flg22_x_ca; in extracellular
- PR5[AT1G75040] [cytoplasm]: symbol s_PR5_cyt_pa
- MIR390[AT2G38325,AT5G58465] [cytoplasm]: symbol s_MIR390_cyt_nc
- AHP[AT1G03430,AT1G80100,AT3G16360,AT3G21510,AT3G29350,AT5G39340] [cytoplasm]: symbol s_AHP_cyt_p
- ARR-A[AT1G10470,AT1G19050,AT1G59940,AT1G74890,AT2G40670,AT2G41310,AT3G48100,AT3G56380,AT3G57040,AT5G62920] [nucleus]: symbol s_ARRA_nuc_pa
- SEN4[AT4G30270]: symbol s_SEN4_cyt_pa
- ARR-B[AT1G49190,AT1G67710,AT2G01760,AT2G25180,AT2G27070,AT3G16857,AT3G62670,AT4G16110,AT4G31920,AT5G07210,AT5G58080] [nucleus]: symbol s_ARRB_nuc_p
- SAGs[AT5G14930,AT5G45890] [nucleus]: symbol s_SAGs_nuc_pa
- SOC1[AT2G45660]: symbol s_SOC1_cyt_pa
- WD/bHLH/MYB [nucleus]: symbol s_WDbHLHMYB_nuc_c
- ERF6[AT4G17490] [nucleus]: symbol s_ERF6_nuc_pa
- GST[AT1G02920,AT1G02930,AT1G17170,AT2G02930,AT2G47730,AT4G02520] [cytoplasm]: symbol s_GST_cyt_p
- GST[AT1G02920,AT1G02930,AT1G17170,AT2G02930,AT2G47730,AT4G02520] [cytoplasm]: symbol s_GST_cyt_pa
- MYB113[AT1G66370]: symbol s_MYB113_cyt_pa
- EBF[AT2G25490,AT5G25350]: symbol s_EBF_nuc_pa
- EIN5[AT1G54490]: symbol s_EIN5_nuc_pa
- ERF096[AT5G43410]: symbol s_ERF096_cyt_pa
- JA-CoA: symbol s_JACoA_per_m; in peroxisome
- KAT[AT1G04710,AT2G33150,AT5G48880]: symbol s_KAT_per_pa
- APT[AT1G27450,AT1G80050,AT4G12440,AT4G22570,AT5G11160]: symbol s_APT_cyt_pa
- ACH[AT2G30720,AT5G48370]: symbol s_ACH_per_pa
- AREB/ABF[AT1G45249,AT1G49720,AT3G19290,AT4G34000] [cytoplasm]: symbol s_AREBABF_cyt_p
- BRAHMA[AT2G46020]: symbol s_BRAHMA_cyt_pa
- AGL16[AT3G57230]: symbol s_AGL16_cyt_p
- MeJA: symbol s_MeJA_cyt_m; in cytoplasm
- JMT[AT1G19640]: symbol s_JMT_cyt_pa
- PBE1[AT1G13060]: symbol s_PBE1_cyt_p
- HC-Pro|PBE1: symbol s_HCProPBE1_cyt_ca; in cytoplasm
- PIF3,4[AT1G09530,SOTUB07G016670.1.1] [cytoplasm]: symbol s_PIF34_cyt_pa
- PIF7[AT5G61270]: symbol s_PIF7_cyt_pa
- JAR[AT2G46370,AT4G03400]: symbol s_JAR_cyt_pa